(4R)-hydroxysphing-(8E)-enine + tetracosanoyl-CoA = N-tetracosanoyl-(4R)-hydroxysphing-(8E)-enine + CoA + H(+)
Rhea reaction RHEA:65644

Left side:
- (4R)-hydroxysphing-(8E)-enine [4-hydroxysphing-8-enine(1+)]: CHEBI:83175; formula C18H38NO3, charge 1; SMILES CCCCCCCCC/C=C/CCC[C@@H](O)[C@@H](O)[C@@H]([NH3+])CO
- tetracosanoyl-CoA [tetracosanoyl-CoA(4−)]: CHEBI:65052; formula C45H78N7O17P3S, charge -4; SMILES CCCCCCCCCCCCCCCCCCCCCCCC(=O)SCCNC(=O)CCNC(=O)[C@H](O)C(C)(C)COP(=O)([O-])OP(=O)([O-])OC[C@H]1O[C@@H](n2cnc3c(N)ncnc32)[C@H](O)[C@@H]1OP(=O)([O-])[O-]
Right side:
- N-tetracosanoyl-(4R)-hydroxysphing-(8E)-enine [(4R,8E)-N-tetracosanoyl-4-hydroxysphing-8-enine]: CHEBI:157620; formula C42H83NO4, charge 0; SMILES CCCCCCCCC/C=C/CCC[C@@H](O)[C@@H](O)[C@H](CO)NC(=O)CCCCCCCCCCCCCCCCCCCCCCC
- CoA [coenzyme A(4−)]: CHEBI:57287; formula C21H32N7O16P3S, charge -4; SMILES CC(C)(COP(=O)([O-])OP(=O)([O-])OC[C@H]1O[C@@H](n2cnc3c(N)ncnc32)[C@H](O)[C@@H]1OP(=O)([O-])[O-])[C@@H](O)C(=O)NCCC(=O)NCCS
- H(+) [hydron]: CHEBI:15378; formula H, charge 1; SMILES [H+]
Reaction SMILES (left to right): CCCCCCCCC/C=C/CCC[C@@H](O)[C@@H](O)[C@@H]([NH3+])CO.CCCCCCCCCCCCCCCCCCCCCCCC(=O)SCCNC(=O)CCNC(=O)[C@H](O)C(C)(C)COP(=O)([O-])OP(=O)([O-])OC[C@H]1O[C@@H](N2C=NC3=C2N=CN=C3N)[C@H](O)[C@@H]1OP(=O)([O-])[O-]>>CCCCCCCCC/C=C/CCC[C@@H](O)[C@@H](O)[C@H](CO)NC(=O)CCCCCCCCCCCCCCCCCCCCCCC.CC(C)(COP(=O)([O-])OP(=O)([O-])OC[C@H]1O[C@@H](N2C=NC3=C2N=CN=C3N)[C@H](O)[C@@H]1OP(=O)([O-])[O-])[C@@H](O)C(=O)NCCC(=O)NCCS.[H+]
Status: approved, chemically balanced.
Specific form of: a sphingoid base + tetracosanoyl-CoA = an N-tetracosanoyl-sphingoid base + CoA + H(+) (RHEA:65632)

Enzymes curated in Swiss-Prot (1 proteins, 1 organisms):
- Arabidopsis thaliana (Mouse-ear cress): LOH3, Ceramide synthase 1 LOH3 (Q6NQI8; physiological direction left-to-right; experimental; PMID:21666002, PMID:21883234, PMID:26635357)

Literature: PMID:26635357
